CXXC5 (CXXC finger protein 5)
Signalling relations curated in SPIKE. Organism: Homo sapiens.

Downstream: CXXC5 inhibits (-) DVL1 by physical interaction. Xenipus [Kim 2010, PMID 20220130]
Interacts with: SKIL (Y2H) [PMID 15231748]; DVL1 [PMID 19643732]; SMAD9 (IP) [PMID 15231748, 16189514]; SMAD7 (Y2H) [PMID 15231748]; SMAD5 (IP) [PMID 15231748, 16189514]; SMAD3 (IP) [PMID 15231748, 16189514]